RHEA:36959: D-ribono-1,4-lactone + NADH + H(+) = D-ribose + NAD(+)

Left side:
- D-ribono-1,4-lactone: CHEBI:74168; formula C5H8O5, charge 0; SMILES O=C1O[C@H](CO)[C@@H](O)[C@H]1O
- NADH [NADH(2−)]: CHEBI:57945; formula C21H27N7O14P2, charge -2; SMILES NC(=O)C1=CN([C@@H]2O[C@H](COP(=O)([O-])OP(=O)([O-])OC[C@H]3O[C@@H](n4cnc5c(N)ncnc54)[C@H](O)[C@@H]3O)[C@@H](O)[C@H]2O)C=CC1
- H(+) [hydron]: CHEBI:15378; formula H, charge 1; SMILES [H+]
Right side:
- D-ribose [D-ribofuranose]: CHEBI:47013; formula C5H10O5, charge 0; SMILES OC[C@H]1OC(O)[C@H](O)[C@@H]1O
- NAD(+) [NAD(1−)]: CHEBI:57540; formula C21H26N7O14P2, charge -1; SMILES NC(=O)c1ccc[n+]([C@@H]2O[C@H](COP(=O)([O-])OP(=O)([O-])OC[C@H]3O[C@@H](n4cnc5c(N)ncnc54)[C@H](O)[C@@H]3O)[C@@H](O)[C@H]2O)c1
Reaction SMILES (left to right): O=C1O[C@H](CO)[C@@H](O)[C@H]1O.NC(=O)C1=CN([C@@H]2O[C@H](COP(=O)([O-])OP(=O)([O-])OC[C@H]3O[C@@H](N4C=NC5=C4N=CN=C5N)[C@H](O)[C@@H]3O)[C@@H](O)[C@H]2O)C=CC1.[H+]>>OC[C@H]1OC(O)[C@H](O)[C@@H]1O.NC(=O)C1=CC=C[N+]([C@@H]2O[C@H](COP(=O)([O-])OP(=O)([O-])OC[C@H]3O[C@@H](N4C=NC5=C4N=CN=C5N)[C@H](O)[C@@H]3O)[C@@H](O)[C@H]2O)=C1
Status: approved, chemically balanced.
